H3K79-met (Histone 3 lysine 79 methylated)
Signalling relations curated in SPIKE. Organism: Homo sapiens.

Member of: H3 (complex)
Upstream: H3K79-unmet activates (+) H3K79-met [Shi 2007, PMID 17909537]
Downstream: H3K79-met activates (+) H3K79-unmet [Shi 2007, PMID 17909537]